CCL8 (Homo sapiens): relations recorded in Comparative Toxicogenomics Database
Gene-to-gene relations here were derived automatically, often by joining two papers through a shared chemical. They need not mean that one gene acts on the other.

CCL8 has its expression controlled by IL1A; IL1B; TNF.
CCL8 has its state changed by ACHE [PMID 20564181, 30080993]; BCHE [PMID 20564181, 30080993]; CES2 [PMID 8930175, 20564181]; CYP2D6 [PMID 15625333, 16595712, 20564181, 21241245]; GCLC [PMID 18556457, 26138014]; SLC39A8 [PMID 18556457, 26138014]; SP1 [PMID 18556457, 26138014].
CCL8 is affected by 2-palmitoylglycerol [PMID 37199045]; CGP 52608 [PMID 28238834]; Delta(9)-tetrahydrocannabinol [PMID 26504004]; N-acetyl-L-cysteine [PMID 26138014]; S-(1,2-dichlorovinyl)-L-cysteine [PMID 35811015]; aflatoxin B1 [PMID 27153756]; anthra[1,9-cd]pyrazol-6(2H)-one [PMID 12832416]; atrazine [PMID 22378314]; benzo[a]pyrene [PMID 27901495]; bis(2-chloroethyl) sulfide [PMID 33491125]; bortezomib [PMID 19922463]; cadmium dichloride [PMID 26138014]; calcitriol [PMID 21592394]; divanadium pentaoxide [PMID 17459161]; doxorubicin [PMID 29803840]; gadodiamide [PMID 20959327]; hydrolysable tannin [PMID 15976037]; lipopolysaccharide [PMID 22185406, 35811015]; methotrexate [PMID 17400583]; mifepristone [PMID 17584828]; morphine [PMID 20564181]; nickel atom [PMID 24768652, 25583101]; sodium arsenite [PMID 29301061]; testosterone [PMID 21592394]; zoledronic acid [PMID 24714768].
CCL8 is in a complex with RORA.